Organism: Photorhabdus laumondii subsp. laumondii (strain DSM 15139 / CIP 105565 / TT01) (Photorhabdus luminescens subsp. laumondii)

Member: Apolipoprotein N-acyltransferase, gene lnt (plu1308), UniProt Q7N750, EC 2.3.1.269
  N-terminal S-1,2-diacyl-sn-glyceryl-L-cysteinyl-[lipoprotein] + a glycerophospholipid = N-acyl-S-1,2-diacyl-sn-glyceryl-L-cysteinyl-[lipoprotein] + a 2-acyl-sn-glycero-3-phospholipid + H(+) [RHEA:48228]
  Location: Cell inner membrane; Multi-pass membrane protein
  Function: Catalyzes the phospholipid dependent N-acylation of the N-terminal cysteine of apolipoprotein, the last step in lipoprotein maturation.
  Evidence for the pathway: by sequence model

Pathway: lipoprotein biosynthesis (N-acyl transfer) (protein modification) in Photorhabdus laumondii subsp. laumondii (strain DSM 15139 / CIP 105565 / TT01) (Photorhabdus luminescens subsp. laumondii).
